A lipid-related gene of Macaca mulatta (LIPID MAPS Proteome Database).

Summary: catalyzes the glucuronidation of 4-nitrophenol [RGD, Feb 2006]
KEGG pathways: Ascorbate and aldarate metabolism; Ascorbate biosynthesis, animals, glucose-1P => ascorbate; Chemical carcinogenesis; Drug metabolism - cytochrome P450; Drug metabolism - other enzymes; Glucuronate pathway (uronate pathway); Metabolic pathways; Metabolism of xenobiotics by cytochrome P450; Pentose and glucuronate interconversions; Porphyrin and chlorophyll metabolism; Retinol metabolism; Starch and sucrose metabolism; Steroid hormone biosynthesis
Reactome pathways: Biological oxidations; Glucuronidation; Heme degradation; Metabolism; Metabolism of porphyrins; Phase II conjugation
GO function: transferase activity, transferring hexosyl groups (IEA)
Domains: UDP-glucuronosyl/UDP-glucosyltransferase

Name of this entry: Ugt1a6, UDP glucuronosyltransferase 1 family, polypeptide A6 (Macaca mulatta).